Prenol + ATP <=> Dimethylallyl phosphate + ADP
KEGG reaction R12897

## Equation
Prenol + ATP <=> Dimethylallyl phosphate + ADP

## Compounds
ATP (C00002, C10H16N5O13P3)
ADP (C00008, C10H15N5O10P2)
Prenol (C01390, C5H10O)
Dimethylallyl phosphate (C21214, C5H11O4P)

## Substrate-product pairs
Prenol / Dimethylallyl phosphate (RC00017)

## Pathways
Riboflavin metabolism (map00740)

## Enzymes
(EC 2.7.1.-)

## Orthologs
hydroxyethylthiazole kinase (thiM, K00878): Arabidopsis AT3G24030; E. coli thiM

## Comment
prenol phosphorylation
